MNXR198823: succinate dehydrogenase (electrogenic, proton-motive force generating)

Reaction: 2 PMF (MNXM01) [side 1] + menaquinol-9 (MNXM12234) [side 1] + fumarate (MNXM737340) [side 1] = 2 PMF (MNXM01) [side 2] + menaquinone-9 (MNXM1368730) [side 1] + succinate (MNXM25) [side 1]
Mass and charge balanced. Transport between compartments.
Compounds:
- PMF (MNXM01; mnx:PMF), H, charge 1, SMILES [H+]
- menaquinol-9 (MNXM12234; chebi:84541), C56H82O2, charge 0, SMILES CC(C)=CCC/C(C)=C/CC/C(C)=C/CC/C(C)=C/CC/C(C)=C/CC/C(C)=C/CC/C(C)=C/CC/C(C)=C/CC/C(C)=C/CC1=C(C)C(O)=C2C=CC=CC2=C1O
- fumarate (MNXM737340; chebi:29806), C4H2O4, charge -2, SMILES O=C([O-])/C=C/C(=O)[O-]
- menaquinone-9 (MNXM1368730; chebi:44147), C56H80O2, charge 0, SMILES CC(C)=CCC/C(C)=C/CC/C(C)=C/CC/C(C)=C/CC/C(C)=C/CC/C(C)=C/CC/C(C)=C/CC/C(C)=C/CC/C(C)=C/CC1=C(C)C(=O)C2=C(C=CC=C2)C1=O
- succinate (MNXM25; chebi:30031), C4H4O4, charge -2, SMILES O=C([O-])CCC(=O)[O-]
EC numbers: 7.1.1.12 (succinate dehydrogenase (electrogenic, proton-motive force generating))

The same reaction in each source database:
- MetaCyc RXN-21414: menaquinol-9 [inside] + fumarate [inside] + 2 H+ [inside] <=> menaquinone-9 [inside] + 2 H+ [outside] + succinate [inside]
